Methylation regulation of Antiviral host factors, Interferon Stimulated Genes (ISGs) and T-cell responses associated with natural HIV control
Methylation regulation of Antiviral host factors, Interferon Stimulated Genes (ISGs) and T-cell responses associated with natural HIV control. Bruna Oriol-Tordera, et al. PLoS Pathog. 2020 Aug;16(8):e1008678. PMC7410168, F5

All differentially methylated CpG positions in the dataset (p<0.05) are shown in the context of two different pathways. A) Pathway representing genes associated with antiviral and interferon response focused on Role of RIG-I like Receptors in Antiviral Innate Immunity, Antiviral activation of IRF by cytosolic pattern recognition receptors and Interferon Signaling canonical pathways from IPA. B) Scheme showing T Helper Cell Differentiation canonical pathway from IPA combined with reported genes associated with Tfh phenotype. Coloring is based on methylation fold-change HIV-High/HIV-Low. Red refers to lower methylation in HIV-Low, and green higher methylation in HIV-Low. Also, pink and blue in (A) indicate the ISGs that are induced via type I or type II interferon, respectively. Molecules selected in the multivariate are highlighted with a blue border. Solid lines indicate direct interactions and dashed ones, indirect interactions.

Possible Homo sapiens genes, matched automatically to the figure's text: IFNG, DDX60, JAK2, TYK2, CGAS, SOCS1, USP18, MAVS, IFI16, STAT2, TBK1, BCL6, ISG15, IRF3, IRF9, OAS1, IFNA4, CTSZ, IFITM1, DTX3L, MX1, IFI44L, IFIT1, PLSCR1, CD40, CD86, CD28, CD80, IL4R, ICOS, STAT3, STAT4, RUNX3, IL21R, CXCR5
